Pyrazinamide
Rattus norvegicus, Comparative Toxicogenomics Database, MeSH D011718

Pyrazinamide results in increased expression of mRNA:
- Abca1, Abcb6, Acaa1a, Acaa1b, Acsm2, Akr7a3, Aldh1a1, Aldh1l1, Apoa1, Asns, Atf3, Bcl7c, Cdk4, Cdkn2d, Cebpb, Cebpd, Ces1c, Col1a1, Cyp1a2, Cyp2b1, Cyp2b2, Cyp2b21, Cyp2d4, Cyp2d5, Cyp3a23-3a1, Cyp51, Cyp8b1, Ephx1, Ercc1, Fmo1, Gadd45a, Gas2, Gsta4, Gstm2, Gsta5, Gstm1, Gstp1, Hmgcs1, Hmgcs2, Hmox1, Hsd11b1, Me1, Mgst3, Nsdhl, Perp, Phgdh, Ppp2r1a, Slc17a1, Slc25a39, Srm, Tmem176a, Ugt1a2, Vdac1, Ywhah (PMID 22431067)
- Abcc3, Cyp7a1, Slc10a1, Slco1a4 (PMID 27255380)

Pyrazinamide results in decreased expression of mRNA:
- Abca3, Abcg3l1, Alkbh2, Bcl2l10, Bcl2l2, Bmf, Ccar1, Ccne2, Cdk20, Cpt1b, Cyp2j3, Cyp3a9, Dyrk2, Ep300, Fabp7, Fbxw11, Itpr1, Mixl1, Mrps14, Ntrk1, Prom1, Slc16a11, Slc22a13, Slc25a4, Slc25a42, Slc29a1, Slc6a9, Slc7a10, Slco4a1, Sult1c2a, Sult2a1, Ticrr (PMID 22431067)
- Abcb11, Abcb4, Abcc2, Cyp8b1, Nr0b2, Nr1h4, Slc51a, Slc51b, Slco1a1, Slco1b2 (PMID 27255380)
- Fabp1, Lpl, Ppara (PMID 27071702)

Pyrazinamide results in decreased expression of protein:
- Abcb11, Abcb4, Abcc2, Cyp8b1, Nr1h4, Slc51a, Slc51b, Slco1a1, Slco1b2 (PMID 27255380)
- Cat (PMID 28425350)
- Ppara (PMID 27071702)

Pyrazinamide results in increased expression of protein:
- Abcc3, Cyp7a1, Slc10a1, Slco1a4 (PMID 27255380)
- Atf4, Ddit3, Hspa5 (PMID 28063906)
- Gpt (PMID 27071702)

Pyrazinamide results in increased phosphorylation of protein:
- Eif2ak3, Eif2s1 (PMID 28063906)

Pyrazinamide results in increased activity of protein:
- Gpt (PMID 28425350)

Interactions in context:
- obeticholic acid inhibits the reaction [Pyrazinamide results in decreased expression of ABCB11 mRNA] (PMID 27255380)
- obeticholic acid inhibits the reaction [Pyrazinamide results in decreased expression of ABCB4 mRNA] (PMID 27255380)
- [Isoniazid co-treated with Rifampin co-treated with Pyrazinamide co-treated with Ethambutol] affects the expression of ABCC2 protein (PMID 35835356)
- obeticholic acid inhibits the reaction [Pyrazinamide results in decreased expression of ABCC2 mRNA] (PMID 27255380)
- Fenofibrate promotes the reaction [Pyrazinamide results in increased expression of ACAA1 mRNA] (PMID 27071702)
- Pyrazinamide promotes the reaction [Fenofibrate results in increased expression of ACAA1 mRNA] (PMID 27071702)
- [Isoniazid co-treated with Rifampin co-treated with Pyrazinamide co-treated with Ethambutol] results in increased expression of ACSL4 protein (PMID 36878459)
- [Fenofibrate co-treated with Pyrazinamide] results in increased expression of APOA1 mRNA (PMID 27071702)
- 4-phenylbutyric acid inhibits the reaction [Pyrazinamide results in increased expression of ATF4 protein] (PMID 28063906)
- [Isoniazid co-treated with Rifampin co-treated with Pyrazinamide co-treated with Ethambutol] results in increased expression of CASP3 (PMID 35835356)
- [Isoniazid co-treated with Rifampin co-treated with Pyrazinamide co-treated with Ethambutol] results in decreased expression of CAT protein (PMID 36878459)
- Fenofibrate inhibits the reaction [Pyrazinamide results in decreased expression of CPT1B mRNA] (PMID 27071702)
- [Isoniazid co-treated with Rifampin co-treated with Ethambutol co-treated with Pyrazinamide] results in increased expression of CYP2C23 mRNA (PMID 27919644)
- [Methionine co-treated with Thiamine co-treated with Niacinamide co-treated with alpha-Tocopherol co-treated with Zinc] inhibits the reaction [[Isoniazid co-treated with Rifampin co-treated with Ethambutol co-treated with Pyrazinamide] results in increased expression of CYP2C23 mRNA] (PMID 27919644)
- [Isoniazid co-treated with Rifampin co-treated with Ethambutol co-treated with Pyrazinamide] results in increased activity of CYP2E1 protein (PMID 27919644)
- [Isoniazid co-treated with Rifampin co-treated with Ethambutol co-treated with Pyrazinamide] results in increased expression of CYP2E1 mRNA (PMID 27919644)
- [Methionine co-treated with Thiamine co-treated with Niacinamide co-treated with alpha-Tocopherol co-treated with Zinc] inhibits the reaction [[Isoniazid co-treated with Rifampin co-treated with Ethambutol co-treated with Pyrazinamide] results in increased activity of CYP2E1 protein] (PMID 27919644)
- [Methionine co-treated with Thiamine co-treated with Niacinamide co-treated with alpha-Tocopherol co-treated with Zinc] inhibits the reaction [[Isoniazid co-treated with Rifampin co-treated with Ethambutol co-treated with Pyrazinamide] results in increased expression of CYP2E1 mRNA] (PMID 27919644)
- Methionine inhibits the reaction [[Isoniazid co-treated with Rifampin co-treated with Ethambutol co-treated with Pyrazinamide] results in increased activity of CYP2E1 protein] (PMID 27919644)
- Methionine inhibits the reaction [[Isoniazid co-treated with Rifampin co-treated with Ethambutol co-treated with Pyrazinamide] results in increased expression of CYP2E1 mRNA] (PMID 27919644)
- [Isoniazid co-treated with Rifampin co-treated with Ethambutol co-treated with Pyrazinamide] results in increased expression of CYP3A2 mRNA (PMID 27919644)
- [Methionine co-treated with Thiamine co-treated with Niacinamide co-treated with alpha-Tocopherol co-treated with Zinc] inhibits the reaction [[Isoniazid co-treated with Rifampin co-treated with Ethambutol co-treated with Pyrazinamide] results in increased expression of CYP3A2 mRNA] (PMID 27919644)
- Methionine inhibits the reaction [[Isoniazid co-treated with Rifampin co-treated with Ethambutol co-treated with Pyrazinamide] results in increased expression of CYP3A2 mRNA] (PMID 27919644)
- [Isoniazid co-treated with Rifampin co-treated with Pyrazinamide co-treated with Ethambutol] results in decreased expression of CYP7A1 protein (PMID 35835356)
- 4-phenylbutyric acid inhibits the reaction [Pyrazinamide results in increased expression of DDIT3 protein] (PMID 28063906)
- 4-phenylbutyric acid inhibits the reaction [Pyrazinamide results in increased phosphorylation of EIF2AK3 protein] (PMID 28063906)
- 4-phenylbutyric acid inhibits the reaction [Pyrazinamide results in increased phosphorylation of EIF2S1 protein] (PMID 28063906)
- Fenofibrate inhibits the reaction [Pyrazinamide results in decreased expression of FABP1 mRNA] (PMID 27071702)
- 4-phenylbutyric acid inhibits the reaction [Pyrazinamide results in increased expression of GPT protein] (PMID 28063906)
- Fenofibrate inhibits the reaction [Pyrazinamide results in increased expression of GPT protein] (PMID 27071702)
- HIF1A protein affects the reaction [[Isoniazid co-treated with Rifampin co-treated with Pyrazinamide co-treated with Ethambutol] results in increased expression of GPT protein] (PMID 36878459)
- [Isoniazid co-treated with Rifampin co-treated with Pyrazinamide co-treated with Ethambutol] results in decreased expression of GPT protein (PMID 35835356)
- [Isoniazid co-treated with Rifampin co-treated with Pyrazinamide co-treated with Ethambutol] results in increased expression of GPT protein (PMID 36878459)
- HIF1A protein affects the reaction [[Isoniazid co-treated with Rifampin co-treated with Pyrazinamide co-treated with Ethambutol] results in decreased expression of GPX4 protein] (PMID 36878459)
- [Isoniazid co-treated with Rifampin co-treated with Pyrazinamide co-treated with Ethambutol] results in decreased expression of GPX4 mRNA (PMID 36878459)
- [Isoniazid co-treated with Rifampin co-treated with Pyrazinamide co-treated with Ethambutol] results in decreased expression of GPX4 protein (PMID 36878459)
- HIF1A protein affects the reaction [[Isoniazid co-treated with Rifampin co-treated with Pyrazinamide co-treated with Ethambutol] results in decreased expression of SLC7A11 protein] (PMID 36878459)
- [Isoniazid co-treated with Rifampin co-treated with Pyrazinamide co-treated with Ethambutol] results in decreased expression of HIF1A mRNA (PMID 36878459)
- [Isoniazid co-treated with Rifampin co-treated with Pyrazinamide co-treated with Ethambutol] results in decreased expression of HIF1A protein (PMID 36878459)
- 4-phenylbutyric acid inhibits the reaction [Pyrazinamide results in increased expression of HSPA5 protein] (PMID 28063906)
- Fenofibrate inhibits the reaction [Pyrazinamide results in decreased expression of LPL mRNA] (PMID 27071702)
- obeticholic acid inhibits the reaction [Pyrazinamide results in decreased expression of NR0B2 mRNA] (PMID 27255380)
- [Isoniazid co-treated with Rifampin co-treated with Pyrazinamide co-treated with Ethambutol] affects the expression of NR1H4 (PMID 35835356)
- obeticholic acid inhibits the reaction [Pyrazinamide results in decreased expression of NR1H4 mRNA] (PMID 27255380)
- Fenofibrate inhibits the reaction [Pyrazinamide results in decreased expression of PPARA mRNA] (PMID 27071702)
- obeticholic acid inhibits the reaction [Pyrazinamide results in decreased expression of SLC51B mRNA] (PMID 27255380)
- [Isoniazid co-treated with Rifampin co-treated with Pyrazinamide co-treated with Ethambutol] results in decreased expression of SLC7A11 mRNA (PMID 36878459)
- [Isoniazid co-treated with Rifampin co-treated with Pyrazinamide co-treated with Ethambutol] results in decreased expression of SLC7A11 protein (PMID 36878459)
- obeticholic acid inhibits the reaction [Pyrazinamide results in decreased expression of SLCO1A1 mRNA] (PMID 27255380)
- obeticholic acid inhibits the reaction [Pyrazinamide results in decreased expression of SLCO1B2 mRNA] (PMID 27255380)

Effects on cell and tissue processes:
- Pyrazinamide affects amino acid biosynthetic process, in Serum (PMID 28425350)
- [Pyrazinamide affects amino acid biosynthetic process] which results in decreased abundance of Glutamic Acid, in Serum (PMID 28425350)
- [Pyrazinamide affects amino acid biosynthetic process] which results in decreased abundance of Glycine, in Serum (PMID 28425350)
- [Pyrazinamide affects amino acid biosynthetic process] which results in decreased abundance of Valine, in Serum (PMID 28425350)
- [Pyrazinamide affects amino acid biosynthetic process] which results in increased abundance of Glutamine, in Serum (PMID 28425350)
- [Isoniazid co-treated with Rifampin co-treated with Pyrazinamide co-treated with Ethambutol] affects bile acid metabolic process, in Liver (PMID 35835356)
- [Isoniazid co-treated with Rifampin co-treated with Pyrazinamide co-treated with Ethambutol] affects bile acid metabolic process, in Serum (PMID 35835356)
- [[Isoniazid co-treated with Rifampin co-treated with Pyrazinamide co-treated with Ethambutol] affects bile acid metabolic process] which affects the abundance of Bile Acids and Salts, in Liver (PMID 35835356)
- [[Isoniazid co-treated with Rifampin co-treated with Pyrazinamide co-treated with Ethambutol] affects bile acid metabolic process] which affects the abundance of Bile Acids and Salts, in Serum (PMID 35835356)
- Pyrazinamide results in increased bile acid secretion, in Blood (PMID 22431067)
- Pyrazinamide results in decreased cell redox homeostasis, in Liver (PMID 22431067)
- [Pyrazinamide results in decreased cell redox homeostasis] which results in decreased abundance of Antioxidants, in Liver (PMID 22431067)
- ferrostatin-1 inhibits the reaction [[Isoniazid co-treated with Rifampin co-treated with Pyrazinamide co-treated with Ethambutol] results in decreased cellular metabolic process], in Hepatocytes, Cell Line (PMID 36878459)
- [Isoniazid co-treated with Rifampin co-treated with Pyrazinamide co-treated with Ethambutol] results in decreased cellular metabolic process, in Hepatocytes, Cell Line (PMID 36878459)
- [Isoniazid co-treated with Rifampin co-treated with Ethambutol co-treated with Pyrazinamide] results in increased cellular response to DNA damage stimulus, in Testis, Cell Nucleus (PMID 27919644)
- Methionine affects the reaction [[Isoniazid co-treated with Rifampin co-treated with Ethambutol co-treated with Pyrazinamide] results in increased cellular response to DNA damage stimulus], in Testis, Cell Nucleus (PMID 27919644)
- [Methionine co-treated with Thiamine co-treated with Niacinamide co-treated with alpha-Tocopherol co-treated with Zinc] inhibits the reaction [[Isoniazid co-treated with Rifampin co-treated with Ethambutol co-treated with Pyrazinamide] results in increased cellular response to DNA damage stimulus], in Testis, Cell Nucleus (PMID 27919644)
- Pyrazinamide results in decreased cholesterol homeostasis, in Serum (PMID 22431067)
- [Pyrazinamide results in decreased cholesterol homeostasis] which results in decreased abundance of Cholesterol, in Serum (PMID 22431067)
- Pyrazinamide affects choline metabolic process, in Serum (PMID 28425350)
- [Pyrazinamide affects choline metabolic process] which affects the abundance of Choline, in Serum (PMID 28425350)
- [Pyrazinamide affects choline metabolic process] which results in increased abundance of trimethyloxamine, in Serum (PMID 28425350)
- Pyrazinamide affects citrate metabolic process, in Serum (PMID 28425350)
- [Pyrazinamide affects citrate metabolic process] which results in increased abundance of Citric Acid, in Serum (PMID 28425350)
- Pyrazinamide affects creatine metabolic process, in Serum (PMID 28425350)
- [Pyrazinamide affects creatine metabolic process] which affects the abundance of Creatine, in Serum (PMID 28425350)
- Pyrazinamide affects glucose metabolic process, in Serum (PMID 28425350)
- [Pyrazinamide affects glucose metabolic process] which results in increased abundance of Glucose, in Serum (PMID 28425350)
- [Isoniazid co-treated with Rifampin co-treated with Ethambutol co-treated with Pyrazinamide] results in decreased glutathione biosynthetic process, in Testis (PMID 27919644)
- [Methionine co-treated with Thiamine co-treated with Niacinamide co-treated with alpha-Tocopherol co-treated with Zinc] inhibits the reaction [[Isoniazid co-treated with Rifampin co-treated with Ethambutol co-treated with Pyrazinamide] results in decreased glutathione biosynthetic process], in Testis (PMID 27919644)
- Methionine inhibits the reaction [[Isoniazid co-treated with Rifampin co-treated with Ethambutol co-treated with Pyrazinamide] results in decreased glutathione biosynthetic process], in Testis (PMID 27919644)
- Pyrazinamide results in increased glutathione biosynthetic process, in Liver (PMID 28063906)
- erastin promotes the reaction [[[Isoniazid co-treated with Rifampin co-treated with Pyrazinamide co-treated with Ethambutol] affects glutathione metabolic process] which results in decreased abundance of Glutathione], in Hepatocytes, Cell Line (PMID 36878459)
- ferrostatin-1 inhibits the reaction [[[Isoniazid co-treated with Rifampin co-treated with Pyrazinamide co-treated with Ethambutol] affects glutathione metabolic process] which results in decreased abundance of Glutathione], in Hepatocytes, Cell Line (PMID 36878459)
- HIF1A protein affects the reaction [[[Isoniazid co-treated with Rifampin co-treated with Pyrazinamide co-treated with Ethambutol] affects glutathione metabolic process] which results in decreased abundance of Glutathione], in Hepatocytes, Cell Line (PMID 36878459)
- [Isoniazid co-treated with Rifampin co-treated with Pyrazinamide co-treated with Ethambutol] affects glutathione metabolic process, in Liver (PMID 36878459)
- [Isoniazid co-treated with Rifampin co-treated with Pyrazinamide co-treated with Ethambutol] affects glutathione metabolic process, in Hepatocytes, Cell Line (PMID 36878459)
- [[Isoniazid co-treated with Rifampin co-treated with Pyrazinamide co-treated with Ethambutol] affects glutathione metabolic process] which results in decreased abundance of Glutathione, in Liver (PMID 36878459)
- [[Isoniazid co-treated with Rifampin co-treated with Pyrazinamide co-treated with Ethambutol] affects glutathione metabolic process] which results in decreased abundance of Glutathione, in Hepatocytes, Cell Line (PMID 36878459)
- Pyrazinamide affects glutathione metabolic process, in Liver (PMID 22431067, 28425350)
- [Pyrazinamide affects glutathione metabolic process] which results in decreased abundance of Glutathione, in Liver (PMID 22431067, 28425350)
- Pyrazinamide affects glycoprotein metabolic process, in Serum (PMID 28425350)
- [Isoniazid co-treated with Rifampin co-treated with Pyrazinamide co-treated with Ethambutol] affects iron ion homeostasis, in Liver (PMID 36878459)
- [Isoniazid co-treated with Rifampin co-treated with Pyrazinamide co-treated with Ethambutol] affects iron ion homeostasis, in Hepatocytes, Cell Line (PMID 36878459)
- [[Isoniazid co-treated with Rifampin co-treated with Pyrazinamide co-treated with Ethambutol] affects iron ion homeostasis] which results in increased abundance of Iron, in Liver (PMID 36878459)
- [[Isoniazid co-treated with Rifampin co-treated with Pyrazinamide co-treated with Ethambutol] affects iron ion homeostasis] which results in increased abundance of Iron, in Hepatocytes, Cell Line (PMID 36878459)
- Pyrazinamide results in increased L-aspartate:2-oxoglutarate aminotransferase activity, in Liver (PMID 28425350)
- [Isoniazid co-treated with Rifampin co-treated with Ethambutol co-treated with Pyrazinamide] results in increased lipid catabolic process, in Testis (PMID 27919644)
- [Methionine co-treated with Thiamine co-treated with Niacinamide co-treated with alpha-Tocopherol co-treated with Zinc] inhibits the reaction [[Isoniazid co-treated with Rifampin co-treated with Ethambutol co-treated with Pyrazinamide] results in increased lipid catabolic process], in Testis (PMID 27919644)
- Methionine inhibits the reaction [[Isoniazid co-treated with Rifampin co-treated with Ethambutol co-treated with Pyrazinamide] results in increased lipid catabolic process], in Testis (PMID 27919644)
- Pyrazinamide affects lipid catabolic process, in Liver (PMID 28425350)
- [Pyrazinamide affects lipid catabolic process] which results in increased abundance of Malondialdehyde, in Liver (PMID 28425350)
- Pyrazinamide results in increased lipid catabolic process, in Liver (PMID 28063906)
- [Isoniazid co-treated with Rifampin co-treated with Pyrazinamide co-treated with Ethambutol] results in increased lipid droplet formation, in Liver (PMID 35835356, 36878459)
- Pyrazinamide results in increased lipid droplet formation, in Liver (PMID 27071702)
- erastin promotes the reaction [[[Isoniazid co-treated with Rifampin co-treated with Pyrazinamide co-treated with Ethambutol] results in increased lipid oxidation] which results in increased abundance of Malondialdehyde], in Hepatocytes, Cell Line (PMID 36878459)
- ferrostatin-1 inhibits the reaction [[[Isoniazid co-treated with Rifampin co-treated with Pyrazinamide co-treated with Ethambutol] results in increased lipid oxidation] which results in increased abundance of Malondialdehyde], in Hepatocytes, Cell Line (PMID 36878459)
- HIF1A protein affects the reaction [[[Isoniazid co-treated with Rifampin co-treated with Pyrazinamide co-treated with Ethambutol] results in increased lipid oxidation] which results in increased abundance of Malondialdehyde], in Hepatocytes, Cell Line (PMID 36878459)
- [Isoniazid co-treated with Rifampin co-treated with Pyrazinamide co-treated with Ethambutol] results in increased lipid oxidation, in Liver (PMID 36878459)
- [Isoniazid co-treated with Rifampin co-treated with Pyrazinamide co-treated with Ethambutol] results in increased lipid oxidation, in Hepatocytes, Cell Line (PMID 36878459)
- [[Isoniazid co-treated with Rifampin co-treated with Pyrazinamide co-treated with Ethambutol] results in increased lipid oxidation] which results in increased abundance of Malondialdehyde, in Liver (PMID 36878459)
- [[Isoniazid co-treated with Rifampin co-treated with Pyrazinamide co-treated with Ethambutol] results in increased lipid oxidation] which results in increased abundance of Malondialdehyde, in Hepatocytes, Cell Line (PMID 36878459)
- Pyrazinamide results in increased lipid oxidation, in Liver (PMID 22431067)
- [Pyrazinamide results in increased lipid oxidation] which results in increased abundance of Malondialdehyde, in Liver (PMID 22431067)
- Pyrazinamide affects lipoprotein metabolic process, in Serum (PMID 28425350)
- [Isoniazid co-treated with Rifampin co-treated with Pyrazinamide co-treated with Ethambutol] results in increased necrotic cell death, in Liver (PMID 36878459)
- [Isoniazid co-treated with Rifampin co-treated with Ethambutol co-treated with Pyrazinamide] results in increased negative regulation of mitotic cell cycle, in Testis, Spermatogonia (PMID 27919644)
- [Methionine co-treated with Thiamine co-treated with Niacinamide co-treated with alpha-Tocopherol co-treated with Zinc] inhibits the reaction [[Isoniazid co-treated with Rifampin co-treated with Ethambutol co-treated with Pyrazinamide] results in decreased negative regulation of mitotic cell cycle], in Testis, Spermatogonia (PMID 27919644)
- Pyrazinamide results in increased negative regulation of superoxide dismutase activity, in Liver (PMID 22431067)
- Pyrazinamide results in increased pilomotor reflex (PMID 27071702)
- Pyrazinamide results in increased positive regulation of cellular extravasation, in Liver, Leukocytes (PMID 22431067)
- Pyrazinamide results in decreased positive regulation of multicellular organism growth, in Body Regions (PMID 22431067)
- Pyrazinamide results in increased protein oxidation, in Liver (PMID 28425350)
- erastin promotes the reaction [[[Isoniazid co-treated with Rifampin co-treated with Pyrazinamide co-treated with Ethambutol] affects reactive oxygen species metabolic process] which results in increased abundance of Reactive Oxygen Species], in Hepatocytes, Cell Line, Intracellular Space (PMID 36878459)
- ferrostatin-1 inhibits the reaction [[[Isoniazid co-treated with Rifampin co-treated with Pyrazinamide co-treated with Ethambutol] affects reactive oxygen species metabolic process] which results in increased abundance of Reactive Oxygen Species], in Hepatocytes, Cell Line, Intracellular Space (PMID 36878459)
- [Isoniazid co-treated with Rifampin co-treated with Pyrazinamide co-treated with Ethambutol] affects reactive oxygen species metabolic process, in Hepatocytes, Cell Line, Intracellular Space (PMID 36878459)
- [[Isoniazid co-treated with Rifampin co-treated with Pyrazinamide co-treated with Ethambutol] affects reactive oxygen species metabolic process] which results in increased abundance of Reactive Oxygen Species, in Hepatocytes, Cell Line, Intracellular Space (PMID 36878459)
- erastin promotes the reaction [[Isoniazid co-treated with Rifampin co-treated with Pyrazinamide co-treated with Ethambutol] affects regulation of mitochondrial membrane potential], in Hepatocytes, Cell Line, Mitochondria (PMID 36878459)
- ferrostatin-1 inhibits the reaction [[Isoniazid co-treated with Rifampin co-treated with Pyrazinamide co-treated with Ethambutol] affects regulation of mitochondrial membrane potential], in Hepatocytes, Cell Line, Mitochondria (PMID 36878459)
- [Isoniazid co-treated with Rifampin co-treated with Pyrazinamide co-treated with Ethambutol] affects regulation of mitochondrial membrane potential, in Hepatocytes, Cell Line, Mitochondria (PMID 36878459)
- Pyrazinamide results in increased saliva secretion, in Mouth (PMID 27071702)
- [Isoniazid co-treated with Rifampin co-treated with Ethambutol co-treated with Pyrazinamide] results in decreased spermatogenesis, in Testis, Spermatocytes (PMID 27919644)
- [Methionine co-treated with Thiamine co-treated with Niacinamide co-treated with alpha-Tocopherol co-treated with Zinc] inhibits the reaction [[Isoniazid co-treated with Rifampin co-treated with Ethambutol co-treated with Pyrazinamide] results in decreased spermatogenesis], in Testis, Spermatocytes (PMID 27919644)
- Methionine inhibits the reaction [[Isoniazid co-treated with Rifampin co-treated with Ethambutol co-treated with Pyrazinamide] results in decreased spermatogenesis], in Testis, Spermatocytes (PMID 27919644)
- erastin promotes the reaction [[Isoniazid co-treated with Rifampin co-treated with Pyrazinamide co-treated with Ethambutol] results in decreased superoxide dismutase activity], in Hepatocytes, Cell Line (PMID 36878459)
- ferrostatin-1 inhibits the reaction [[Isoniazid co-treated with Rifampin co-treated with Pyrazinamide co-treated with Ethambutol] results in decreased superoxide dismutase activity], in Hepatocytes, Cell Line (PMID 36878459)
- HIF1A protein affects the reaction [[Isoniazid co-treated with Rifampin co-treated with Pyrazinamide co-treated with Ethambutol] results in decreased superoxide dismutase activity], in Hepatocytes, Cell Line (PMID 36878459)
- [Isoniazid co-treated with Rifampin co-treated with Ethambutol co-treated with Pyrazinamide] results in decreased superoxide dismutase activity, in Testis (PMID 27919644)
- [Isoniazid co-treated with Rifampin co-treated with Pyrazinamide co-treated with Ethambutol] results in decreased superoxide dismutase activity, in Hepatocytes, Cell Line (PMID 36878459)
- [Isoniazid co-treated with Rifampin co-treated with Pyrazinamide co-treated with Ethambutol] results in decreased superoxide dismutase activity, in Liver (PMID 36878459)
- [Methionine co-treated with Thiamine co-treated with Niacinamide co-treated with alpha-Tocopherol co-treated with Zinc] inhibits the reaction [[Isoniazid co-treated with Rifampin co-treated with Ethambutol co-treated with Pyrazinamide] results in decreased superoxide dismutase activity], in Testis (PMID 27919644)
- Methionine inhibits the reaction [[Isoniazid co-treated with Rifampin co-treated with Ethambutol co-treated with Pyrazinamide] results in decreased superoxide dismutase activity], in Testis (PMID 27919644)
- Pyrazinamide results in decreased superoxide dismutase activity, in Liver (PMID 28063906)
- Fenofibrate inhibits the reaction [Pyrazinamide results in increased triglyceride biosynthetic process], in Serum (PMID 27071702)
- Pyrazinamide results in increased triglyceride biosynthetic process, in Serum (PMID 27071702)
- Pyrazinamide results in decreased triglyceride homeostasis, in Serum (PMID 22431067)
- [Pyrazinamide results in decreased triglyceride homeostasis] which results in increased abundance of Triglycerides, in Serum (PMID 22431067)
